NFATC2: innate immunity interactions
Curated in InnateDB. Organism: Homo sapiens.

GATA3 physically associates with the NFATC2 gene (physical association). chromatin immunoprecipitation assay, T-helper 1 cell, peripheral blood, PMID 23232398
GATA3 physically associates with the NFATC2 gene (physical association). chromatin immunoprecipitation assay, T-helper 2 cell, peripheral blood, PMID 23232398
NFATC2 directly interacts with Il2 promoter (direct interaction; Il2 DNA). electrophoretic mobility shift assay, PMID 11485737
NFATC2 directly interacts with Il4 promoter (direct interaction; Il4 DNA). electrophoretic mobility shift assay, PMID 11485737
NFATC2 directly interacts with TNF promoter (direct interaction; TNF DNA). DNase I footprinting, PMID 16027109
NFATC2 physically associates with GATA3 (physical association). anti bait coimmunoprecipitation, lymphocyte, T-lymphocyte cell line, PMID 22226971
NFATC2 physically associates with IL10 promoter (physical association; IL10 DNA). chromatin immunoprecipitation assay, B cell, peripheral blood, PMID 21398617
NFATC2 physically associates with IL13 promoter (physical association; IL13 DNA). chromatin immunoprecipitation assay, lymphocyte, T-lymphocyte cell line, PMID 22226971
NFATC2 physically associates with IL4 promoter (physical association; IL4 DNA). chromatin immunoprecipitation assay, lymphocyte, T-lymphocyte cell line, PMID 22226971
NFATC2 physically associates with IRF4 (physical association). coimmunoprecipitation, epithelial cell, embryonic kidney cell line, PMID 11956291
NFATC2 physically associates with USP22 (physical association). anti tag coimmunoprecipitation, epithelial cell, embryonic kidney cell line, PMID 24561192
TBX21 (T-bet) physically associates with the NFATC2 gene (physical association). chromatin immunoprecipitation assay, T-helper 1 cell, peripheral blood, PMID 23232398